A drug

## Properties
Formula: C9H8ClN5S. HCl
Exact mass: 288.9956
Mol weight: 290.17

## Efficacy
Antispasmodic, Muscle relaxant, alpha2-Adrenergic receptor agonist

## Targets
ADRA2

## Pathways of the targets
Neuroactive ligand-receptor interaction (hsa04080)

## Metabolism
Enzyme: CYP1A2

## Class
Cardiovascular agent
DG01456  Adrenergic receptor agonist
DG01450  alpha-Adrenergic receptor agonist
DG01449  alpha2-Adrenergic receptor agonist
Musculo-skeletal system agent
DG02029  Muscle relaxant
DG01974  Centrally acting muscle relaxant
Metabolizing enzyme substrate
DG01892  CYP1A2 substrate

Name of this drug: Tizanidine hydrochloride (JP18/USP)
KEGG drug D00776
Also called: Zanaflex (TN)

## Products
TIZANIDINE (A-S Medication Solutions), TIZANIDINE (A-S Medication Solutions), TIZANIDINE (A-S Medication Solutions), TIZANIDINE (A-S Medication Solutions), TIZANIDINE (A-S Medication Solutions), TIZANIDINE (Advanced Rx Pharmacy of Tennessee), TIZANIDINE (Advanced Rx of Tennessee), TIZANIDINE (Advanced Rx of Tennessee), TIZANIDINE (Advanced Rx of Tennessee), TIZANIDINE (American Health Packaging), TIZANIDINE (Aphena Pharma Solutions - Tennessee), TIZANIDINE (Aphena Pharma Solutions - Tennessee), TIZANIDINE (Aphena Pharma Solutions - Tennessee), TIZANIDINE (Aphena Pharma Solutions - Tennessee), TIZANIDINE (Aphena Pharma Solutions - Tennessee), TIZANIDINE (Apotex Corp.), TIZANIDINE (Ascend Laboratories), TIZANIDINE (Asclemed USA), TIZANIDINE (Asclemed USA), TIZANIDINE (Asclemed USA), TIZANIDINE (Asclemed USA), TIZANIDINE (AvKARE), TIZANIDINE (AvPAK), TIZANIDINE (Bryant Ranch Prepack), TIZANIDINE (Bryant Ranch Prepack), TIZANIDINE (Bryant Ranch Prepack), TIZANIDINE (Bryant Ranch Prepack), TIZANIDINE (Bryant Ranch Prepack), TIZANIDINE (Bryant Ranch Prepack), TIZANIDINE (Bryant Ranch Prepack), TIZANIDINE (Bryant Ranch Prepack), TIZANIDINE (Bryant Ranch Prepack), TIZANIDINE (Bryant Ranch Prepack), TIZANIDINE (Bryant Ranch Prepack), TIZANIDINE (Bryant Ranch Prepack), TIZANIDINE (Cardinal Health 107), TIZANIDINE (Coupler LLC), TIZANIDINE (Direct_Rx), TIZANIDINE (Direct_rx), TIZANIDINE (Direct_rx), TIZANIDINE (Dr. Reddy's Laboratories Limited), TIZANIDINE (Major Pharmaceuticals), TIZANIDINE (NCS HealthCare of KY), TIZANIDINE (NorthStar Rx LLC), TIZANIDINE (Northwind Pharmaceuticals), TIZANIDINE (Northwind Pharmaceuticals), TIZANIDINE (NuCare Pharmaceuticals), TIZANIDINE (NuCare Pharmaceuticals), TIZANIDINE (NuCare Pharmaceuticals), TIZANIDINE (NuCare Pharmaceuticals), TIZANIDINE (PD-Rx Pharmaceuticals), TIZANIDINE (PD-Rx Pharmaceuticals), TIZANIDINE (PD-Rx Pharmaceuticals), TIZANIDINE (PD-Rx Pharmaceuticals), TIZANIDINE (PHOENIX RX LLC), TIZANIDINE (Preferred Pharmaceuticals), TIZANIDINE (Preferred Pharmaceuticals), TIZANIDINE (Preferred Pharmaceuticals), TIZANIDINE (Preferred Pharmaceuticals), TIZANIDINE (Proficient Rx LP), TIZANIDINE (Proficient Rx LP), TIZANIDINE (Proficient Rx LP), TIZANIDINE (Proficient Rx LP), TIZANIDINE (Proficient Rx LP), TIZANIDINE (Proficient Rx LP), TIZANIDINE (Quality Care Products), TIZANIDINE (REMEDYREPACK), TIZANIDINE (REMEDYREPACK), TIZANIDINE (REMEDYREPACK), TIZANIDINE (REMEDYREPACK), TIZANIDINE (REMEDYREPACK), TIZANIDINE (RedPharm Drug), TIZANIDINE (RedPharm Drug), TIZANIDINE (RedPharm Drug), TIZANIDINE (Rising Pharma Holdings), TIZANIDINE (St Mary's Medical Park Pharmacy), TIZANIDINE (St. Mary's Medical Park Pharmacy), TIZANIDINE (St. Mary's Medical Park Pharmacy), TIZANIDINE (St. Mary's Medical Park Pharmacy), TIZANIDINE (Sun Pharmaceutical Industries), TIZANIDINE (Unichem Pharmaceuticals (USA)), TIZANIDINE (Viona Pharmaceuticals), TIZANIDINE (Zydus Lifesciences Limited), TIZANIDINE HCL (Advanced Rx Pharmacy of Tennessee), TIZANIDINE HCL (Advanced Rx Pharmacy of Tennessee), TIZANIDINE HCL (Advanced Rx of Tennessee), TIZANIDINE HCL (Advanced Rx of Tennessee), TIZANIDINE HCL (Advanced Rx of Tennessee), TIZANIDINE HYDROCHLORIDE (Actavis Pharma), TIZANIDINE HYDROCHLORIDE (Advagen Pharma Limited), TIZANIDINE HYDROCHLORIDE (Advanced Rx of Tennessee), TIZANIDINE HYDROCHLORIDE (Advanced Rx of Tennessee), TIZANIDINE HYDROCHLORIDE (Alembic Pharmaceuticals Limited), TIZANIDINE HYDROCHLORIDE (Alembic Pharmaceuticals), TIZANIDINE HYDROCHLORIDE (Apotex Corp.), TIZANIDINE HYDROCHLORIDE (Aurobindo Pharma Limited), TIZANIDINE HYDROCHLORIDE (AvKARE), TIZANIDINE HYDROCHLORIDE (Bryant Ranch Prepack), TIZANIDINE HYDROCHLORIDE (Bryant Ranch Prepack), TIZANIDINE HYDROCHLORIDE (Bryant Ranch Prepack), TIZANIDINE HYDROCHLORIDE (Cadila Pharmaceuticals Limited), TIZANIDINE HYDROCHLORIDE (Ingenus Pharmaceuticals), TIZANIDINE HYDROCHLORIDE (Modavar Pharmaceuticals LLC), TIZANIDINE HYDROCHLORIDE (Nivagen Pharmaceuticals), TIZANIDINE HYDROCHLORIDE (PD-Rx Pharmaceuticals), TIZANIDINE HYDROCHLORIDE (PD-Rx Pharmaceuticals), TIZANIDINE HYDROCHLORIDE (PD-Rx Pharmaceuticals), TIZANIDINE HYDROCHLORIDE (Preferred Pharmaceuticals), TIZANIDINE HYDROCHLORIDE (Preferred Pharmaceuticals), TIZANIDINE HYDROCHLORIDE (Preferred Pharmaceuticals), TIZANIDINE HYDROCHLORIDE (Quality Care Products LLC), TIZANIDINE HYDROCHLORIDE (Zydus Lifesciences Limited), TIZANIDINE HYDROCHLORIDE (Zydus Pharmaceuticals (USA)), TIZANIDNE HYDROCHLORIDE (Ascend Laboratories), TIZANIDNE HYDROCHLORIDE (Asclemed USA), TIZANIDNE HYDROCHLORIDE (Asclemed USA), TIZANIDNE HYDROCHLORIDE (Bryant Ranch Prepack), TIZANIDNE HYDROCHLORIDE (Bryant Ranch Prepack), TIZANIDNE HYDROCHLORIDE (Bryant Ranch Prepack), TIZANIDNE HYDROCHLORIDE (Bryant Ranch Prepack), TIZANIDNE HYDROCHLORIDE (Bryant Ranch Prepack), TIZANIDNE HYDROCHLORIDE (Bryant Ranch Prepack), TIZANIDNE HYDROCHLORIDE (Bryant Ranch Prepack), TIZANIDNE HYDROCHLORIDE (Bryant Ranch Prepack), TIZANIDNE HYDROCHLORIDE (Bryant Ranch Prepack), TIZANIDNE HYDROCHLORIDE (Bryant Ranch Prepack), TIZANIDNE HYDROCHLORIDE (Preferred Pharmaceuticals), TIZANIDNE HYDROCHLORIDE (Quality Care Products), ZANAFLEX (Trifluent Pharma)

## Classification
Anatomical Therapeutic Chemical (ATC) classification > M MUSCULO-SKELETAL SYSTEM > M03 MUSCLE RELAXANTS > M03B MUSCLE RELAXANTS, CENTRALLY ACTING AGENTS > M03BX Other centrally acting agents > M03BX02 Tizanidine
USP drug classification > Antispasticity Agents > Tizanidine
Therapeutic category of drugs in Japan > 1  Agents affecting nervous system and sensory organs > 12  Agents affecting peripheral nervous system > 124  Antispasmodics > 1249  Others
Drug groups > Cardiovascular agent > DG01456  Adrenergic receptor agonist > DG01450  alpha-Adrenergic receptor agonist > DG01449  alpha2-Adrenergic receptor agonist > DG00773  Tizanidine
Drug groups > Musculo-skeletal system agent > DG02029  Muscle relaxant > DG01974  Centrally acting muscle relaxant > DG00773  Tizanidine
Drug groups > Metabolizing enzyme substrate > DG01892  CYP1A2 substrate > DG00773  Tizanidine
Target-based classification of drugs > G Protein-coupled receptors > Rhodopsin family > Adrenaline > ADRA2
Drugs listed in the Japanese Pharmacopoeia > Chemicals
Drug metabolizing enzymes and transporters [br08309.html] > Drug metabolizing enzymes

## Comment
Imidazoline derivative
Therapeutic category: 1249
ATC code: M03BX02
Chemical structure group: DG00773
Product (DG00773): D00776<JP/US>

## Cross-references
CAS: 64461-82-1
PubChem: 7847841
LigandBox: D00776
NIKKAJI: J276.249H
